Pathway: hydrogen sulfide biosynthesis
Organism: Shewanella sediminis (strain HAW-EB3)

Class: Sulfur metabolism

Sub-pathway: sulfite from sulfate
Step 1 of 3: Sulfate adenylyltransferase subunit 2 1, gene cysD1 (Ssed_2961), UniProt A8FXJ5, EC 2.7.7.4
  sulfate + ATP + H(+) = adenosine 5'-phosphosulfate + diphosphate [RHEA:18133]
  Function: With CysN forms the ATP sulfurylase (ATPS) that catalyzes the adenylation of sulfate producing adenosine 5'-phosphosulfate (APS) and diphosphate, the first enzymatic step in sulfur assimilation pathway. APS synthesis involves the formation of a high-energy phosphoric-sulfuric acid anhydride bond driven by GTP hydrolysis by CysN coupled to ATP hydrolysis by CysD.
  Evidence for the pathway: by sequence model
Step 1 of 3: Sulfate adenylyltransferase subunit 2 2, gene cysD2 (Ssed_2988), UniProt A8FXM2, EC 2.7.7.4
  sulfate + ATP + H(+) = adenosine 5'-phosphosulfate + diphosphate [RHEA:18133]
  Function: With CysN forms the ATP sulfurylase (ATPS) that catalyzes the adenylation of sulfate producing adenosine 5'-phosphosulfate (APS) and diphosphate, the first enzymatic step in sulfur assimilation pathway. APS synthesis involves the formation of a high-energy phosphoric-sulfuric acid anhydride bond driven by GTP hydrolysis by CysN coupled to ATP hydrolysis by CysD.
  Evidence for the pathway: by sequence model

Sub-pathway: hydrogen sulfide from sulfite (NADPH route)
Step 1 of 1: Sulfite reductase [NADPH] hemoprotein beta-component, gene cysI (Ssed_3806), UniProt A8FZY7, EC 1.8.1.2
  hydrogen sulfide + 3 NADP(+) + 3 H2O = sulfite + 3 NADPH + 4 H(+) [RHEA:13801]
  Cofactors: siroheme, [4Fe-4S] cluster
  Evidence for the pathway: by sequence model
